MNXR198796: 8-amino-8-demethylriboflavin-5'-phosphate phosphohydrolase

Reaction: 8-amino-8-demethylriboflavin + 2 H(+) + phosphate = 8-amino-8-demethylriboflavin 5'-phosphate + H2O
Mass and charge balanced.
Compounds:
- 8-amino-8-demethylriboflavin (MNXM1364348; chebi:137336), C16H19N5O6, charge 0, SMILES CC1=CC2=C(C=C1N)N(C[C@H](O)[C@H](O)[C@H](O)CO)C1=NC(=O)NC(=O)C1=N2
- H(+) (MNXM1; mnx:PROTON), H, charge 1, SMILES [H+]
- phosphate (MNXM9; chebi:43474), HO4P, charge -2, SMILES [H]OP(=O)([O-])[O-]
- 8-amino-8-demethylriboflavin 5'-phosphate (MNXM1364563; chebi:140135), C16H20N5O9P, charge 0, SMILES CC1=CC2=C(C=C1N)N(C[C@H](O)[C@H](O)[C@H](O)COP(=O)(O)O)C1=NC(=O)NC(=O)C1=N2
- H2O (WATER; mnx:WATER), H2O, charge 0, SMILES [H]O[H]
EC numbers: 3.1.3.-

The same reaction in each source database:
- KEGG R12114 (8-amino-8-demethylriboflavin-5'-phosphate phosphohydrolase): 8-Amino-8-demethylriboflavin 5'-phosphate + H2O <=> 8-Amino-8-demethylriboflavin + Orthophosphate
- ModelSEED rxn44399: H2O + 8-amino-8-demethylriboflavin 5'-phosphate = Phosphate + 8-amino-8-demethylriboflavin
